Olfr1447 (MGI:MGI:3031281)
GO-CAM causal activity model. Organism: Mus musculus.

Annotated activities:
- Or5b97 acts causally upstream of or within sensory perception of smell [PMID 14611657]
- Or5b97 acts causally upstream of or within G protein-coupled receptor signaling pathway [PMID 14611657]
- Or5b97 has olfactory receptor activity [PMID 14611657]
Other statements:
- Or5b97 (located in membrane) [PMID 14611657]